inorganic diphosphatase
Rhea reaction RHEA:24576

Enzyme classification: EC 3.6.1.1, inorganic diphosphatase
Equation: diphosphate + H2O = 2 phosphate + H(+)
Left side:
- diphosphate [diphosphate(3−)]: CHEBI:33019; formula HO7P2, charge -3; SMILES O=P([O-])([O-])OP(=O)([O-])O
- H2O [water]: CHEBI:15377; formula H2O, charge 0; SMILES O
Right side:
- 2 x phosphate [hydrogenphosphate]: CHEBI:43474; formula HO4P, charge -2; SMILES O=P([O-])([O-])O
- H(+) [hydron]: CHEBI:15378; formula H, charge 1; SMILES [H+]
Reaction SMILES (left to right): O=P([O-])([O-])OP(=O)([O-])O.[H]O[H]>>O=P([O-])([O-])O.O=P([O-])([O-])O.[H+]
Status: approved, chemically balanced.
Gene Ontology function: GO:0004427 inorganic diphosphate phosphatase activity
Cross-references: EcoCyc INORGPYROPHOSPHAT-RXN; MetaCyc INORGPYROPHOSPHAT-RXN; Reactome R-HSA-449937.3; Reactome R-HSA-6788912.3; Reactome R-HSA-71732.8; KEGG R00004

Enzymes curated in Swiss-Prot (287 proteins, 238 organisms):
- Arabidopsis thaliana (Mouse-ear cress): PPA5, Soluble inorganic pyrophosphatase 5 (O82597; by similarity); PPA3, Soluble inorganic pyrophosphatase 3 (O82793; by similarity); PPA2, Soluble inorganic pyrophosphatase 2 (P21216; by similarity); PS2, Inorganic pyrophosphatase 1 (Q67YC0; experimental; PMID:21122813); PPA1, Soluble inorganic pyrophosphatase 1 (Q93V56; experimental); TTM2, Inorganic pyrophosphatase TTM2 (Q9C664; experimental; PMID:28733390); TTM1, Inorganic pyrophosphatase TTM1 (Q9C9B9; experimental; PMID:28733390); At1g17710, Inorganic pyrophosphatase 2 (Q9FZ62); PPA4, Soluble inorganic pyrophosphatase 4 (Q9LFF9; experimental); PPA6, Soluble inorganic pyrophosphatase 6, chloroplastic (Q9LXC9; experimental; PMID:15135060, PMID:16313235)
- Blastochloris viridis (Rhodopseudomonas viridis): ppa, Inorganic pyrophosphatase (P82992; experimental; PMID:17635582)
- Bos taurus (Bovine): ALPL, Alkaline phosphatase, tissue-nonspecific isozyme (P09487; physiological direction left-to-right; by similarity); PPA1, Inorganic pyrophosphatase (P37980; physiological direction left-to-right; by similarity); LHPP, Phospholysine phosphohistidine inorganic pyrophosphate phosphatase (Q0VD18; experimental; PMID:9448729)
- Caenorhabditis elegans: pyp-1, Inorganic pyrophosphatase 1 (Q18680; experimental; PMID:17981157)
- Chlamydomonas reinhardtii (Chlamydomonas smithii): ppa1, Soluble inorganic pyrophosphatase 1, chloroplastic (Q93Y52; experimental; PMID:16313235); ppa2, Soluble inorganic pyrophosphatase 2 (Q949J1; experimental; PMID:16313235)
- Clostridium perfringens (strain 13 / Type A): CPE2055, Cobalt-dependent inorganic pyrophosphatase (Q8XIQ9; experimental; PMID:20303981, PMID:22348476); ppaX, Putative pyrophosphatase PpaX (Q8XIY6; by sequence model)
- Cyanophora paradoxa: Inorganic pyrophosphatase (P80887; experimental; PMID:16313235)
- Drosophila melanogaster (Fruit fly): Nurf-38, Inorganic pyrophosphatase (O77460; physiological direction left-to-right; experimental; PMID:9784495)
- Euglena gracilis: Inorganic pyrophosphatase (P81987; experimental; PMID:16313235)
- Haloferax volcanii (strain ATCC 29605 / DSM 3757 / JCM 8879 / NBRC 14742 / NCIMB 2012 / VKM B-1768 / DS2) (Halobacterium volcanii): ipp, Inorganic pyrophosphatase (D4GT97; experimental; PMID:26546423)
- Homo sapiens (Human): ALPL, Alkaline phosphatase, tissue-nonspecific isozyme (P05186; physiological direction left-to-right; experimental; PMID:12162492, PMID:41145834); PPA1, Inorganic pyrophosphatase (Q15181; physiological direction left-to-right; experimental; PMID:33036755, PMID:38428647); LHPP, Phospholysine phosphohistidine inorganic pyrophosphate phosphatase (Q9H008; experimental; PMID:12801912); PPA2, Inorganic pyrophosphatase 2, mitochondrial (Q9H2U2; physiological direction left-to-right; experimental; PMID:27523597)
- Methanocaldococcus jannaschii (strain ATCC 43067 / DSM 2661 / JAL-1 / JCM 10045 / NBRC 100440) (Methanococcus jannaschii): ppaC, Manganese-dependent inorganic pyrophosphatase (Q58025; experimental; PMID:10898947)
- Methanothrix thermoacetophila (strain DSM 6194 / JCM 14653 / NBRC 101360 / PT) (Methanosaeta thermophila): ppaC, Manganese-dependent inorganic pyrophosphatase (A0B5R0; experimental; PMID:22927778)
- Mus musculus (Mouse): Alpl, Alkaline phosphatase, tissue-nonspecific isozyme (P09242; physiological direction left-to-right; experimental; PMID:19874193, PMID:23942722, PMID:29174347, PMID:41145834); Ppa2, Inorganic pyrophosphatase 2, mitochondrial (Q91VM9; physiological direction left-to-right; by similarity); Lhpp, Phospholysine phosphohistidine inorganic pyrophosphate phosphatase (Q9D7I5); Ppa1, Inorganic pyrophosphatase (Q9D819; physiological direction left-to-right; experimental; PMID:24271717)
- Mycobacterium tuberculosis (strain ATCC 25618 / H37Rv): ppa, Inorganic pyrophosphatase (P9WI55; experimental; PMID:16239227, PMID:26296329)
- Nostoc sp. (strain PCC 7120 / SAG 25.82 / UTEX 2576): ppa, Inorganic pyrophosphatase (P80562; experimental; PMID:17635582)
- Ochromonas danica (Golden alga) (Chlorochromonas danica): Inorganic pyrophosphatase (P81988; experimental; PMID:16313235)
- Pseudanabaena sp. (strain PCC 6903): ppa, Inorganic pyrophosphatase (P58733; experimental; PMID:17635582)
- Solanum tuberosum (Potato): PPA1, Soluble inorganic pyrophosphatase PPA1 (Q43187; experimental; PMID:8552717)
- Synechocystis sp. (strain ATCC 27184 / PCC 6803 / Kazusa): ppa, Inorganic pyrophosphatase (P80507; experimental; PMID:17635582)
- Thermotoga maritima (strain ATCC 43589 / DSM 3109 / JCM 10099 / NBRC 100826 / MSB8): ppaC, Probable manganese-dependent inorganic pyrophosphatase (Q9WZ56); mazG, Nucleoside triphosphate pyrophosphohydrolase/pyrophosphatase MazG (Q9X015; experimental; PMID:12657645)
- Aeropyrum pernix (strain ATCC 700893 / DSM 11879 / JCM 9820 / NBRC 100138 / K1): ppa, Inorganic pyrophosphatase (Q9YBA5; by sequence model)
- Agrobacterium fabrum (strain C58 / ATCC 33970) (Agrobacterium tumefaciens (strain C58)): ppa, Inorganic pyrophosphatase (Q8UC37; by sequence model)
- Anoxybacillus flavithermus (strain DSM 21510 / WK1): ppaX, Pyrophosphatase PpaX (B7GL49; by sequence model)
- Aquifex aeolicus (strain VF5): ppa, Inorganic pyrophosphatase (O67501; by sequence model)
- Aquifex pyrophilus: ppa, Inorganic pyrophosphatase (Q8GQS5; by sequence model)
- Archaeoglobus fulgidus (strain ATCC 49558 / DSM 4304 / JCM 9628 / NBRC 100126 / VC-16): ppaC, Probable manganese-dependent inorganic pyrophosphatase (O29502)
- Aspergillus nidulans (strain FGSC A4 / ATCC 38163 / CBS 112.46 / NRRL 194 / M139) (Emericella nidulans): ipp1, Inorganic pyrophosphatase (Q5B912)
- Bacillus anthracis: ppaX, Pyrophosphatase PpaX (Q6HQY9; by sequence model); ppaC, Probable manganese-dependent inorganic pyrophosphatase (Q81PH9; by sequence model)
- Bacillus anthracis (strain A0248): ppaX, Pyrophosphatase PpaX (C3P0C8; by sequence model); ppaC, Probable manganese-dependent inorganic pyrophosphatase (C3PD52; by sequence model)
- Bacillus anthracis (strain CDC 684 / NRRL 3495): ppaX, Pyrophosphatase PpaX (C3LED0; by sequence model); ppaC, Probable manganese-dependent inorganic pyrophosphatase (C3LG25; by sequence model)
- Bacillus cereus (strain 03BB102): ppaC, Probable manganese-dependent inorganic pyrophosphatase (C1EXV7; by sequence model); ppaX, Pyrophosphatase PpaX (C1EZE2; by sequence model)
- Bacillus cereus (strain AH187): ppaC, Probable manganese-dependent inorganic pyrophosphatase (B7HUD5; by sequence model); ppaX, Pyrophosphatase PpaX (B7HWY7; by sequence model)
- Bacillus cereus (strain AH820): ppaX, Pyrophosphatase PpaX (B7JFI8; by sequence model); ppaC, Probable manganese-dependent inorganic pyrophosphatase (B7JRU3; by sequence model)
- Bacillus cereus (strain ATCC 10987 / NRS 248): ppaX, Pyrophosphatase PpaX (Q72XV8; by sequence model); ppaC, Probable manganese-dependent inorganic pyrophosphatase (Q736P6; by sequence model)
- Bacillus cereus (strain ATCC 14579 / DSM 31 / CCUG 7414 / JCM 2152 / NBRC 15305 / NCIMB 9373 / NCTC 2599 / NRRL B-3711): ppaX, Pyrophosphatase PpaX (Q815I8; by sequence model); ppaC, Probable manganese-dependent inorganic pyrophosphatase (Q81CE5; by sequence model)
- Bacillus cereus (strain B4264): ppaC, Probable manganese-dependent inorganic pyrophosphatase (B7HA46; by sequence model); ppaX, Pyrophosphatase PpaX (B7HEG2; by sequence model)
- Bacillus cereus (strain G9842): ppaC, Probable manganese-dependent inorganic pyrophosphatase (B7IJP9; by sequence model); ppaX, Pyrophosphatase PpaX (B7IPS5; by sequence model)
- Bacillus cereus (strain Q1): ppaC, Probable manganese-dependent inorganic pyrophosphatase (B9J353; by sequence model); ppaX, Pyrophosphatase PpaX (B9J4R5; by sequence model)
- Bacillus cereus (strain ZK / E33L): ppaX, Pyrophosphatase PpaX (Q631J2; by sequence model); ppaC, Probable manganese-dependent inorganic pyrophosphatase (Q63AC7; by sequence model)
- Bacillus cytotoxicus (strain DSM 22905 / CIP 110041 / 391-98 / NVH 391-98): ppaC, Probable manganese-dependent inorganic pyrophosphatase (A7GQ01; by sequence model)
- Bacillus licheniformis (strain ATCC 14580 / DSM 13 / JCM 2505 / CCUG 7422 / NBRC 12200 / NCIMB 9375 / NCTC 10341 / NRRL NRS-1264 / Gibson 46): ppaC, Probable manganese-dependent inorganic pyrophosphatase (Q65E18; by sequence model)
- Bacillus mycoides (strain KBAB4) (Bacillus weihenstephanensis): ppaC, Probable manganese-dependent inorganic pyrophosphatase (A9VIG8; by sequence model); ppaX, Pyrophosphatase PpaX (A9VQ75; by sequence model)
- Bacillus pumilus (strain SAFR-032): ppaX, Pyrophosphatase PpaX (A8FHS1; by sequence model); ppaC, Probable manganese-dependent inorganic pyrophosphatase (A8FJD5; by sequence model)
- Bacillus sp. (strain PS3): ppa, Inorganic pyrophosphatase (P19514; by sequence model)
- Bacillus subtilis (strain 168): ppaC, Manganese-dependent inorganic pyrophosphatase (P37487); ppaX, Pyrophosphatase PpaX (Q9JMQ2)
- Bacillus thuringiensis (strain Al Hakam): ppaX, Pyrophosphatase PpaX (A0RKU8; by sequence model)
- Bacillus thuringiensis subsp. konkukian (strain 97-27): ppaX, Pyrophosphatase PpaX (Q6HBC8; by sequence model); ppaC, Probable manganese-dependent inorganic pyrophosphatase (Q6HHR6; by sequence model)
- Bacillus velezensis (strain DSM 23117 / BGSC 10A6 / LMG 26770 / FZB42) (Bacillus amyloliquefaciens subsp. plantarum): ppaX, Pyrophosphatase PpaX (A7Z971; by sequence model); ppaC, Probable manganese-dependent inorganic pyrophosphatase (A7ZAR2; by sequence model)
- Bartonella bacilliformis (strain ATCC 35685 / KC583 / Herrer 020/F12,63): ppa, Inorganic pyrophosphatase (P51064; by sequence model)
- Bradyrhizobium diazoefficiens (strain JCM 10833 / BCRC 13528 / IAM 13628 / NBRC 14792 / USDA 110): ppa, Inorganic pyrophosphatase (Q89WY0; by sequence model)
- Brevibacillus brevis (strain 47 / JCM 6285 / NBRC 100599): ppaC, Probable manganese-dependent inorganic pyrophosphatase (C0ZGL2; by sequence model)
- Brucella melitensis biotype 1 (strain ATCC 23456 / CCUG 17765 / NCTC 10094 / 16M): ppa, Inorganic pyrophosphatase (P65744; by sequence model)
- Brucella suis biovar 1 (strain 1330): ppa, Inorganic pyrophosphatase (P65745; by sequence model)
- Buchnera aphidicola subsp. Acyrthosiphon pisum (strain APS) (Acyrthosiphon pisum symbiotic bacterium): ppa, Inorganic pyrophosphatase (P57190; by sequence model)
- Buchnera aphidicola subsp. Baizongia pistaciae (strain Bp): ppa, Inorganic pyrophosphatase (P59417; by sequence model)
- Buchnera aphidicola subsp. Schizaphis graminum (strain Sg): ppa, Inorganic pyrophosphatase (Q8KA31; by sequence model)
- Caldanaerobacter subterraneus subsp. tengcongensis (strain DSM 15242 / JCM 11007 / NBRC 100824 / MB4) (Thermoanaerobacter tengcongensis): ppaX, Putative pyrophosphatase PpaX (Q8R821; by sequence model)
- Campylobacter jejuni subsp. jejuni serotype O:2 (strain ATCC 700819 / NCTC 11168): ppa, Inorganic pyrophosphatase (Q9PHM9; by sequence model)
- Candida albicans (strain SC5314 / ATCC MYA-2876) (Yeast): IPP1, Inorganic pyrophosphatase (P83777)
- Candida glabrata (strain ATCC 2001 / BCRC 20586 / JCM 3761 / NBRC 0622 / NRRL Y-65 / CBS 138) (Yeast) (Nakaseomyces glabratus): IPP1, Inorganic pyrophosphatase (Q6FRB7)
- Caulobacter vibrioides (strain ATCC 19089 / CIP 103742 / CB 15) (Caulobacter crescentus): ppa, Inorganic pyrophosphatase (Q9AC20; by sequence model)
- Chlamydia caviae (strain ATCC VR-813 / DSM 19441 / 03DC25 / GPIC) (Chlamydophila caviae): ppa, Inorganic pyrophosphatase (Q821T4; by sequence model)
- Chlamydia muridarum (strain MoPn / Nigg): ppa, Inorganic pyrophosphatase (Q9PLF1; by sequence model)
- Chlamydia pneumoniae (Chlamydophila pneumoniae): ppa, Inorganic pyrophosphatase (Q9Z6Y8; by sequence model)
- Chlamydia trachomatis serovar A (strain ATCC VR-571B / DSM 19440 / HAR-13): ppa, Inorganic pyrophosphatase (Q3KKS0; by sequence model)
- Chlamydia trachomatis serovar D (strain ATCC VR-885 / DSM 19411 / UW-3/Cx): ppa, Inorganic pyrophosphatase (O84777; by sequence model)
- Chlamydia trachomatis serovar L2 (strain ATCC VR-902B / DSM 19102 / 434/Bu): ppa, Inorganic pyrophosphatase (B0B8Z8; by sequence model)
- Chlamydia trachomatis serovar L2b (strain UCH-1/proctitis): ppa, Inorganic pyrophosphatase (B0BAM7; by sequence model)
- Clostridium acetobutylicum (strain ATCC 824 / DSM 792 / JCM 1419 / IAM 19013 / LMG 5710 / NBRC 13948 / NRRL B-527 / VKM B-1787 / 2291 / W): ppaC, Probable manganese-dependent inorganic pyrophosphatase (Q97H75; by sequence model)
- Corynebacterium efficiens (strain DSM 44549 / YS-314 / AJ 12310 / JCM 11189 / NBRC 100395): ppa, Inorganic pyrophosphatase (Q8FMF8; by sequence model)
- Corynebacterium glutamicum (strain ATCC 13032 / DSM 20300 / JCM 1318 / BCRC 11384 / CCUG 27702 / LMG 3730 / NBRC 12168 / NCIMB 10025 / NRRL B-2784 / 534): ppa, Inorganic pyrophosphatase (Q8NM79; by sequence model)
- Danio rerio (Zebrafish) (Brachydanio rerio): lhpp, Phospholysine phosphohistidine inorganic pyrophosphate phosphatase (A5PLK2)
- Debaryomyces hansenii (strain ATCC 36239 / CBS 767 / BCRC 21394 / JCM 1990 / NBRC 0083 / IGC 2968) (Yeast) (Torulaspora hansenii): IPP1, Inorganic pyrophosphatase (Q6BWA5)
- Deinococcus radiodurans (strain ATCC 13939 / DSM 20539 / JCM 16871 / CCUG 27074 / LMG 4051 / NBRC 15346 / NCIMB 9279 / VKM B-1422 / R1): ppaC, Probable manganese-dependent inorganic pyrophosphatase (Q9RRB7)
- Dictyostelium discoideum (Social amoeba): ppa1, Inorganic pyrophosphatase (Q54PV8)
- Encephalitozoon cuniculi (strain GB-M1) (Microsporidian parasite): IPP1, Inorganic pyrophosphatase (Q8SR69)
- Enterococcus faecalis (strain ATCC 700802 / V583): ppaC, Probable manganese-dependent inorganic pyrophosphatase (Q834N3; by sequence model)
- Eremothecium gossypii (strain ATCC 10895 / CBS 109.51 / FGSC 9923 / NRRL Y-1056) (Yeast) (Ashbya gossypii): IPP1, Inorganic pyrophosphatase (Q757J8)
- Escherichia coli (strain K12): ppa, Inorganic pyrophosphatase (P0A7A9; by sequence model)
- Escherichia coli O157:H7: ppa, Inorganic pyrophosphatase (P0A7B0; by sequence model)
- Escherichia coli O6:H1 (strain CFT073 / ATCC 700928 / UPEC): ppa, Inorganic pyrophosphatase (Q8FAG0; by sequence model)
- Exiguobacterium artemiae (strain DSM 17290 / CCUG 55495 / CIP 109462 / JCM 13490 / 255-15) (Exiguobacterium sibiricum): ppaC, Probable manganese-dependent inorganic pyrophosphatase (B1YLU2; by sequence model)
- Exiguobacterium sp. (strain ATCC BAA-1283 / AT1b): ppaC, Probable manganese-dependent inorganic pyrophosphatase (C4L0S9; by sequence model)
- Felis catus (Cat) (Felis silvestris catus): ALPL, Alkaline phosphatase, tissue-nonspecific isozyme (Q29486; physiological direction left-to-right; by similarity)
- Gallus gallus (Chicken): ALPL, Alkaline phosphatase, tissue-nonspecific isozyme (Q92058; physiological direction left-to-right; by similarity)
- Geobacillus stearothermophilus (Bacillus stearothermophilus): ppa, Inorganic pyrophosphatase (O05724; by sequence model)
- Gluconobacter oxydans (strain 621H) (Gluconobacter suboxydans): ppa, Inorganic pyrophosphatase (O05545; by sequence model)
- Haemophilus ducreyi (strain 35000HP / ATCC 700724): ppa, Inorganic pyrophosphatase (Q7VPC0; by sequence model)
- Haemophilus influenzae (strain ATCC 51907 / DSM 11121 / KW20 / Rd): ppa, Inorganic pyrophosphatase (P44529; by sequence model)
- Halalkalibacterium halodurans (strain ATCC BAA-125 / DSM 18197 / FERM 7344 / JCM 9153 / C-125) (Bacillus halodurans): ppaX, Pyrophosphatase PpaX (Q9K6Y7; by sequence model); ppa, Inorganic pyrophosphatase (Q9KCG7; by sequence model)
- Halobacterium salinarum (strain ATCC 700922 / JCM 11081 / NRC-1) (Halobacterium halobium): ppa, Inorganic pyrophosphatase (Q9HSF3; by sequence model)
- Helicobacter pylori (strain ATCC 700392 / 26695) (Campylobacter pylori): ppa, Inorganic pyrophosphatase (P56153; by sequence model)
- Helicobacter pylori (strain J99 / ATCC 700824) (Campylobacter pylori J99): ppa, Inorganic pyrophosphatase (Q9ZLL5; by sequence model)
- Hordeum vulgare subsp. vulgare (Domesticated barley): IPP, Soluble inorganic pyrophosphatase (O23979)
- Kluyveromyces lactis (strain ATCC 8585 / CBS 2359 / DSM 70799 / NBRC 1267 / NRRL Y-1140 / WM37) (Yeast) (Candida sphaerica): IPP1, Inorganic pyrophosphatase (P13998)
- Komagataella pastoris (Yeast) (Pichia pastoris): IPP1, Inorganic pyrophosphatase (O13505)
- Lactiplantibacillus plantarum (strain ATCC BAA-793 / NCIMB 8826 / WCFS1) (Lactobacillus plantarum): ppaC, Probable manganese-dependent inorganic pyrophosphatase (Q88W32; by sequence model)
- Lactobacillus acidophilus (strain ATCC 700396 / NCK56 / N2 / NCFM): ppaC, Probable manganese-dependent inorganic pyrophosphatase (Q5FK05; by sequence model)
- Lactobacillus delbrueckii subsp. bulgaricus (strain ATCC 11842 / DSM 20081 / BCRC 10696 / JCM 1002 / NBRC 13953 / NCIMB 11778 / NCTC 12712 / WDCM 00102 / Lb 14): ppaC, Probable manganese-dependent inorganic pyrophosphatase (Q1GAB5; by sequence model)
- Lactobacillus delbrueckii subsp. bulgaricus (strain ATCC BAA-365 / Lb-18): ppaC, Probable manganese-dependent inorganic pyrophosphatase (Q04AP3; by sequence model)
- Lactobacillus gasseri (strain ATCC 33323 / DSM 20243 / BCRC 14619 / CIP 102991 / JCM 1131 / KCTC 3163 / NCIMB 11718 / NCTC 13722 / AM63): ppaC, Probable manganese-dependent inorganic pyrophosphatase (Q043J4; by sequence model)
- Lactobacillus helveticus (strain DPC 4571): ppaC, Probable manganese-dependent inorganic pyrophosphatase (A8YVH1; by sequence model)
- Lactobacillus johnsonii (strain CNCM I-12250 / La1 / NCC 533): ppaC, Probable manganese-dependent inorganic pyrophosphatase (Q74JD5; by sequence model)
- Lactococcus lactis subsp. lactis (strain IL1403) (Streptococcus lactis): ppaC, Probable manganese-dependent inorganic pyrophosphatase (Q9CEM5)
- Legionella pneumophila: ppa, Inorganic pyrophosphatase (O34955; by sequence model)
- Leifsonia xyli subsp. xyli (strain CTCB07): ppa, Inorganic pyrophosphatase (Q6ACP7; by sequence model)
- Leptospira interrogans serogroup Icterohaemorrhagiae serovar Lai (strain 56601): ppa, Inorganic pyrophosphatase (Q8EZ21; by sequence model)
- Leptospira interrogans serogroup Icterohaemorrhagiae serovar copenhageni (strain Fiocruz L1-130): ppa, Inorganic pyrophosphatase (Q72MG4; by sequence model)
- Listeria innocua serovar 6a (strain ATCC BAA-680 / CLIP 11262): ppaX, Pyrophosphatase PpaX (Q928B2; by sequence model); ppaC, Probable manganese-dependent inorganic pyrophosphatase (Q92BR1; by sequence model)
- Listeria monocytogenes serotype 4a (strain HCC23): ppaX, Pyrophosphatase PpaX (B8DBN0; by sequence model); ppaC, Probable manganese-dependent inorganic pyrophosphatase (B8DE62; by sequence model)
- Listeria monocytogenes serotype 4b (strain CLIP80459): ppaC, Probable manganese-dependent inorganic pyrophosphatase (C1KV95; by sequence model); ppaX, Pyrophosphatase PpaX (C1KYP8; by sequence model)
- Listeria monocytogenes serotype 4b (strain F2365): ppaX, Pyrophosphatase PpaX (Q71WU6; by sequence model); ppaC, Probable manganese-dependent inorganic pyrophosphatase (Q71ZM2; by sequence model)
- Listeria monocytogenes serovar 1/2a (strain ATCC BAA-679 / EGD-e): ppaX, Pyrophosphatase PpaX (Q8Y4G3; by sequence model); ppaC, Probable manganese-dependent inorganic pyrophosphatase (Q8Y757; by sequence model)
- Listeria welshimeri serovar 6b (strain ATCC 35897 / DSM 20650 / CCUG 15529 / CIP 8149 / NCTC 11857 / SLCC 5334 / V8): ppaC, Probable manganese-dependent inorganic pyrophosphatase (A0AIQ0; by sequence model); ppaX, Pyrophosphatase PpaX (A0ALG5; by sequence model)
- Macaca fascicularis (Crab-eating macaque) (Cynomolgus monkey): PPA1, Inorganic pyrophosphatase (Q4R543; physiological direction left-to-right; by similarity)
- Malacoplasma penetrans (strain HF-2) (Mycoplasma penetrans): ppa, Inorganic pyrophosphatase (Q8EVW9; by sequence model)
- Mesorhizobium japonicum (strain LMG 29417 / CECT 9101 / MAFF 303099) (Mesorhizobium loti (strain MAFF 303099)): ppa, Inorganic pyrophosphatase (Q98ER2; by sequence model)
- Methanopyrus kandleri (strain AV19 / DSM 6324 / JCM 9639 / NBRC 100938): ppa, Inorganic pyrophosphatase (Q8TVE2; by sequence model)
- Methanosarcina acetivorans (strain ATCC 35395 / DSM 2834 / JCM 12185 / C2A): ppa, Inorganic pyrophosphatase (Q8TMI3; by sequence model)
- Methanosarcina mazei (strain ATCC BAA-159 / DSM 3647 / Goe1 / Go1 / JCM 11833 / OCM 88) (Methanosarcina frisia): ppa, Inorganic pyrophosphatase (Q8PWY5; by sequence model)
- Methanothermobacter thermautotrophicus (strain ATCC 29096 / DSM 1053 / JCM 10044 / NBRC 100330 / Delta H) (Methanobacterium thermoautotrophicum): ppa, Inorganic pyrophosphatase (O26363; by sequence model)
- Mycobacterium bovis (strain ATCC BAA-935 / AF2122/97): ppa, Inorganic pyrophosphatase (P65747; by sequence model)
- Mycobacterium leprae (strain TN): ppa, Inorganic pyrophosphatase (O69540; by sequence model)
- Mycobacterium tuberculosis (strain CDC 1551 / Oshkosh): ppa, Inorganic pyrophosphatase (P9WI54; by sequence model)
- Mycoplasmoides genitalium (strain ATCC 33530 / DSM 19775 / NCTC 10195 / G37) (Mycoplasma genitalium): ppa, Inorganic pyrophosphatase (P47593; by sequence model)
- Mycoplasmoides pneumoniae (strain ATCC 29342 / M129 / Subtype 1) (Mycoplasma pneumoniae): ppa, Inorganic pyrophosphatase (P75250; by sequence model)
- Mycoplasmopsis pulmonis (strain UAB CTIP) (Mycoplasma pulmonis): ppa, Inorganic pyrophosphatase (Q98Q96; by sequence model)
- Nanoarchaeum equitans (strain Kin4-M): ppa, Inorganic pyrophosphatase (Q74MY6; by sequence model)
- Neisseria meningitidis serogroup A / serotype 4A (strain DSM 15465 / Z2491): ppa, Inorganic pyrophosphatase (Q9JVG3; by sequence model)
- Neisseria meningitidis serogroup B (strain ATCC BAA-335 / MC58): ppa, Inorganic pyrophosphatase (Q9K0G4; by sequence model)
- Neurospora crassa (strain ATCC 24698 / 74-OR23-1A / CBS 708.71 / DSM 1257 / FGSC 987): ipp-1, Inorganic pyrophosphatase (Q6MVH7)
- Nitratidesulfovibrio vulgaris (strain ATCC 29579 / DSM 644 / CCUG 34227 / NCIMB 8303 / VKM B-1760 / Hildenborough) (Desulfovibrio vulgaris): Inorganic pyrophosphatase (P19371)
- Oceanobacillus iheyensis (strain DSM 14371 / CIP 107618 / JCM 11309 / KCTC 3954 / HTE831): ppaC, Probable manganese-dependent inorganic pyrophosphatase (Q8CUT9; by sequence model); ppaX, Pyrophosphatase PpaX (Q8ENK3; by sequence model)
- Oryza sativa subsp. indica (Rice): IPP, Soluble inorganic pyrophosphatase (A2X8Q3)
- Oryza sativa subsp. japonica (Rice): IPP, Soluble inorganic pyrophosphatase (Q0DYB1)
- Pasteurella multocida (strain Pm70): ppa, Inorganic pyrophosphatase (P57918; by sequence model)
- Picrophilus torridus (strain ATCC 700027 / DSM 9790 / JCM 10055 / NBRC 100828 / KAW 2/3): ppa, Inorganic pyrophosphatase (Q6KZB3; by sequence model)
- Plasmodium falciparum (isolate 3D7): MAL3P6.3, Probable inorganic pyrophosphatase (O77392)
- Pongo abelii (Sumatran orangutan) (Pongo pygmaeus abelii): PPA1, Inorganic pyrophosphatase (Q5R8T6; physiological direction left-to-right; by similarity)
- Priestia megaterium (Bacillus megaterium): ppaC, Manganese-dependent inorganic pyrophosphatase (P56948)
- Pseudanabaena galeata (strain PCC 6901): ppa, Inorganic pyrophosphatase (P0CAP8)
- Pseudomonas aeruginosa (strain ATCC 15692 / DSM 22644 / CIP 104116 / JCM 14847 / LMG 12228 / 1C / PRS 101 / PAO1): ppa, Inorganic pyrophosphatase (Q9HWZ6; by sequence model)
- Pseudomonas putida (strain ATCC 47054 / DSM 6125 / CFBP 8728 / NCIMB 11950 / KT2440): ppa, Inorganic pyrophosphatase (Q88QF6; by sequence model)
- Pseudomonas syringae pv. tomato (strain ATCC BAA-871 / DC3000): ppa2, Inorganic pyrophosphatase 2 (Q87WD6; by sequence model); ppa1, Inorganic pyrophosphatase 1 (Q889M7; by sequence model)
- Pyrococcus abyssi (strain GE5 / Orsay): ppa, Inorganic pyrophosphatase (Q9UY24; by sequence model)
- Pyrococcus furiosus (strain ATCC 43587 / DSM 3638 / JCM 8422 / Vc1): ppa, Inorganic pyrophosphatase (Q8U438; by sequence model)
- Pyrococcus horikoshii (strain ATCC 700860 / DSM 12428 / JCM 9974 / NBRC 100139 / OT-3): ppa, Inorganic pyrophosphatase (O59570; by sequence model)
- Ralstonia nicotianae (strain ATCC BAA-1114 / GMI1000) (Ralstonia solanacearum): ppa, Inorganic pyrophosphatase (Q8XWX1; by sequence model)
- Rattus norvegicus (Rat): Alpl, Alkaline phosphatase, tissue-nonspecific isozyme (P08289; physiological direction left-to-right; by similarity); Lhpp, Phospholysine phosphohistidine inorganic pyrophosphate phosphatase (Q5I0D5)
- Rhizobium meliloti (strain 1021) (Ensifer meliloti) (Sinorhizobium meliloti): ppa, Inorganic pyrophosphatase (Q92LH1; by sequence model)
- Rhodospirillum rubrum (strain ATCC 11170 / ATH 1.1.1 / DSM 467 / LMG 4362 / NCIMB 8255 / S1): ppa, Inorganic pyrophosphatase (Q9RGQ1; by sequence model)
- Rickettsia bellii (strain RML369-C): ppa, Inorganic pyrophosphatase (Q1RIN6; by sequence model)
- Rickettsia conorii (strain ATCC VR-613 / Malish 7): ppa, Inorganic pyrophosphatase (Q92H74; by sequence model)
- Rickettsia felis (strain ATCC VR-1525 / URRWXCal2) (Rickettsia azadi): ppa, Inorganic pyrophosphatase (Q4UKW0; by sequence model)
- Rickettsia prowazekii (strain Madrid E): ppa, Inorganic pyrophosphatase (Q9ZCW5; by sequence model)
- Rickettsia typhi (strain ATCC VR-144 / Wilmington): ppa, Inorganic pyrophosphatase (Q68WE9; by sequence model)
- Saccharolobus solfataricus (strain ATCC 35092 / DSM 1617 / JCM 11322 / P2) (Sulfolobus solfataricus): ppa, Inorganic pyrophosphatase (Q97W51; by sequence model)
- Saccharomyces cerevisiae (strain ATCC 204508 / S288c) (Baker's yeast): IPP1, Inorganic pyrophosphatase (P00817); PPA2, Inorganic pyrophosphatase, mitochondrial (P28239; physiological direction left-to-right; curator inference; PMID:1648084)
- Salmonella typhi: ppa, Inorganic pyrophosphatase (P65749; by sequence model)
- Salmonella typhimurium (strain LT2 / SGSC1412 / ATCC 700720): ppa, Inorganic pyrophosphatase (P65748; by sequence model)
- Schizosaccharomyces pombe (strain 972 / ATCC 24843) (Fission yeast): ipp1, Inorganic pyrophosphatase (P19117); ceo2, Putative inorganic pyrophosphatase C3A12.02 (P87118)
- Shouchella clausii (strain KSM-K16) (Alkalihalobacillus clausii): ppaC, Probable manganese-dependent inorganic pyrophosphatase (Q5WDX3; by sequence model)
- Staphylococcus aureus (strain COL): ppaC, Probable manganese-dependent inorganic pyrophosphatase (Q5HEK1; by sequence model)
- Staphylococcus aureus (strain JH1): ppaC, Probable manganese-dependent inorganic pyrophosphatase (A6U325; by sequence model)
- Staphylococcus aureus (strain JH9): ppaC, Probable manganese-dependent inorganic pyrophosphatase (A5IU87; by sequence model)
- Staphylococcus aureus (strain MRSA252): ppaC, Probable manganese-dependent inorganic pyrophosphatase (Q6GFD7; by sequence model)
- Staphylococcus aureus (strain MSSA476): ppaC, Probable manganese-dependent inorganic pyrophosphatase (Q6G813; by sequence model)
- Staphylococcus aureus (strain MW2): ppaC, Probable manganese-dependent inorganic pyrophosphatase (P65754; by sequence model)
- Staphylococcus aureus (strain Mu3 / ATCC 700698): ppaC, Probable manganese-dependent inorganic pyrophosphatase (A7X451; by sequence model)
- Staphylococcus aureus (strain Mu50 / ATCC 700699): ppaC, Probable manganese-dependent inorganic pyrophosphatase (P65752; by sequence model)
- Staphylococcus aureus (strain N315): ppaC, Probable manganese-dependent inorganic pyrophosphatase (P65753; by sequence model)
- Staphylococcus aureus (strain NCTC 8325 / PS 47): ppaC, Probable manganese-dependent inorganic pyrophosphatase (Q2FWY1; by sequence model)
- Staphylococcus aureus (strain USA300 / TCH1516): ppaC, Probable manganese-dependent inorganic pyrophosphatase (A8Z2T4; by sequence model)
- Staphylococcus aureus (strain USA300): ppaC, Probable manganese-dependent inorganic pyrophosphatase (Q2FFH6; by sequence model)
- Staphylococcus aureus (strain bovine RF122 / ET3-1): ppaC, Probable manganese-dependent inorganic pyrophosphatase (Q2YU53; by sequence model)
- Staphylococcus carnosus (strain TM300): ppaC, Probable manganese-dependent inorganic pyrophosphatase (B9DMR8; by sequence model)
- Staphylococcus epidermidis (strain ATCC 12228 / FDA PCI 1200): ppaC, Probable manganese-dependent inorganic pyrophosphatase (Q8CNN7; by sequence model)
- Staphylococcus epidermidis (strain ATCC 35984 / DSM 28319 / BCRC 17069 / CCUG 31568 / BM 3577 / RP62A): ppaC, Probable manganese-dependent inorganic pyrophosphatase (Q5HN17; by sequence model)
- Staphylococcus haemolyticus (strain JCSC1435): ppaC, Probable manganese-dependent inorganic pyrophosphatase (Q4L7N2; by sequence model)
- Staphylococcus saprophyticus subsp. saprophyticus (strain ATCC 15305 / DSM 20229 / NCIMB 8711 / NCTC 7292 / S-41): ppaC, Probable manganese-dependent inorganic pyrophosphatase (Q49YW3; by sequence model)
- Streptococcus agalactiae serotype III (strain NEM316): ppaC, Probable manganese-dependent inorganic pyrophosphatase (Q8E4D4; by sequence model)
- Streptococcus agalactiae serotype Ia (strain ATCC 27591 / A909 / CDC SS700): ppaC, Probable manganese-dependent inorganic pyrophosphatase (Q3K0B5; by sequence model)
- Streptococcus agalactiae serotype V (strain ATCC BAA-611 / 2603 V/R): ppaC, Probable manganese-dependent inorganic pyrophosphatase (Q8DYS6; by sequence model)
- Streptococcus equi subsp. equi (strain 4047): ppaC, Probable manganese-dependent inorganic pyrophosphatase (C0M7N7; by sequence model)
- Streptococcus equi subsp. zooepidemicus (strain H70): ppaC, Probable manganese-dependent inorganic pyrophosphatase (C0MGI9; by sequence model)
- Streptococcus equi subsp. zooepidemicus (strain MGCS10565): ppaC, Probable manganese-dependent inorganic pyrophosphatase (B4U4N8; by sequence model)
- Streptococcus gordonii (strain Challis / ATCC 35105 / BCRC 15272 / CH1 / DL1 / V288): ppaC, Probable manganese-dependent inorganic pyrophosphatase (P95765)
- Streptococcus mutans serotype c (strain ATCC 700610 / UA159): ppaC, Probable manganese-dependent inorganic pyrophosphatase (O68579)
- Streptococcus pneumoniae (strain 70585): ppaC, Probable manganese-dependent inorganic pyrophosphatase (C1C8C3; by sequence model)
- Streptococcus pneumoniae (strain ATCC 700669 / Spain 23F-1): ppaC, Probable manganese-dependent inorganic pyrophosphatase (B8ZLD4; by sequence model)
- Streptococcus pneumoniae (strain ATCC BAA-255 / R6): ppaC, Probable manganese-dependent inorganic pyrophosphatase (P65756; by sequence model)
- Streptococcus pneumoniae (strain CGSP14): ppaC, Probable manganese-dependent inorganic pyrophosphatase (B2IR53; by sequence model)
- Streptococcus pneumoniae (strain Hungary19A-6): ppaC, Probable manganese-dependent inorganic pyrophosphatase (B1ICV4; by sequence model)
- Streptococcus pneumoniae (strain JJA): ppaC, Probable manganese-dependent inorganic pyrophosphatase (C1CFB5; by sequence model)
- Streptococcus pneumoniae (strain P1031): ppaC, Probable manganese-dependent inorganic pyrophosphatase (C1CLN3; by sequence model)
- Streptococcus pneumoniae (strain Taiwan19F-14): ppaC, Probable manganese-dependent inorganic pyrophosphatase (C1CSF2; by sequence model)
- Streptococcus pneumoniae serotype 19F (strain G54): ppaC, Probable manganese-dependent inorganic pyrophosphatase (B5E699; by sequence model)
- Streptococcus pneumoniae serotype 2 (strain D39 / NCTC 7466): ppaC, Probable manganese-dependent inorganic pyrophosphatase (Q04JL5; by sequence model)
- Streptococcus pneumoniae serotype 4 (strain ATCC BAA-334 / TIGR4): ppaC, Probable manganese-dependent inorganic pyrophosphatase (P65755; by sequence model)
- Streptococcus pyogenes serotype M1: ppaC, Probable manganese-dependent inorganic pyrophosphatase (P65757; by sequence model)
- Streptococcus pyogenes serotype M18 (strain MGAS8232): ppaC, Probable manganese-dependent inorganic pyrophosphatase (P65759; by sequence model)
- Streptococcus pyogenes serotype M3 (strain ATCC BAA-595 / MGAS315): ppaC, Probable manganese-dependent inorganic pyrophosphatase (P0DD14; by sequence model)
- Streptococcus pyogenes serotype M3 (strain SSI-1): ppaC, Probable manganese-dependent inorganic pyrophosphatase (P0DD15; by sequence model)
- Streptococcus pyogenes serotype M49 (strain NZ131): ppaC, Probable manganese-dependent inorganic pyrophosphatase (B5XJY9; by sequence model)
- Streptococcus pyogenes serotype M5 (strain Manfredo): ppaC, Probable manganese-dependent inorganic pyrophosphatase (A2RG81; by sequence model)
- Streptococcus pyogenes serotype M6 (strain ATCC BAA-946 / MGAS10394): ppaC, Probable manganese-dependent inorganic pyrophosphatase (Q5XDN3; by sequence model)
- Streptococcus sanguinis (strain SK36): ppaC, Probable manganese-dependent inorganic pyrophosphatase (A3CPM5; by sequence model)
- Streptococcus suis (strain 05ZYH33): ppaC, Probable manganese-dependent inorganic pyrophosphatase (A4VWZ2; by sequence model)
- Streptococcus suis (strain 98HAH33): ppaC, Probable manganese-dependent inorganic pyrophosphatase (A4W395; by sequence model)
- Streptococcus thermophilus (strain ATCC BAA-250 / LMG 18311): ppaC, Probable manganese-dependent inorganic pyrophosphatase (Q5M5T1; by sequence model)
- Streptococcus thermophilus (strain ATCC BAA-491 / LMD-9): ppaC, Probable manganese-dependent inorganic pyrophosphatase (Q03M65; by sequence model)
- Streptococcus thermophilus (strain CNRZ 1066): ppaC, Probable manganese-dependent inorganic pyrophosphatase (Q5M194; by sequence model)
- Streptococcus uberis (strain ATCC BAA-854 / 0140J): ppaC, Probable manganese-dependent inorganic pyrophosphatase (B9DTT7; by sequence model)
- Streptomyces coelicolor (strain ATCC BAA-471 / A3(2) / M145): ppa, Inorganic pyrophosphatase (Q9X8I9; by sequence model)
- Sulfolobus acidocaldarius (strain ATCC 33909 / DSM 639 / JCM 8929 / NBRC 15157 / NCIMB 11770): ppa, Inorganic pyrophosphatase (P50308; by sequence model)
- Sulfurisphaera tokodaii (strain DSM 16993 / JCM 10545 / NBRC 100140 / 7) (Sulfolobus tokodaii): ppa, Inorganic pyrophosphatase (Q974Y8; by sequence model)
- Thermococcus kodakarensis (strain ATCC BAA-918 / JCM 12380 / KOD1) (Pyrococcus kodakaraensis (strain KOD1)): ppa, Inorganic pyrophosphatase (Q5JIY3; by sequence model)
- Thermococcus litoralis (strain ATCC 51850 / DSM 5473 / JCM 8560 / NS-C): ppa, Inorganic pyrophosphatase (P77992; by sequence model)
- Thermoplasma acidophilum (strain ATCC 25905 / DSM 1728 / JCM 9062 / NBRC 15155 / AMRC-C165): ppa, Inorganic pyrophosphatase (P37981; by sequence model)
- Thermoplasma volcanium (strain ATCC 51530 / DSM 4299 / JCM 9571 / NBRC 15438 / GSS1): ppa, Inorganic pyrophosphatase (Q979E6; by sequence model)
- Thermosynechococcus vestitus (strain NIES-2133 / IAM M-273 / BP-1): ppa, Inorganic pyrophosphatase (Q8DHR2; by sequence model)
- Thermus thermophilus (strain ATCC 27634 / DSM 579 / HB8): ppa, Inorganic pyrophosphatase (P38576; by sequence model)
- Ureaplasma parvum serovar 3 (strain ATCC 700970): ppa, Inorganic pyrophosphatase (Q9PQH6; by sequence model)
- Vibrio cholerae serotype O1 (strain ATCC 39315 / El Tor Inaba N16961): ppa, Inorganic pyrophosphatase (Q9KP34; by sequence model)
- Vibrio parahaemolyticus serotype O3:K6 (strain RIMD 2210633): ppa, Inorganic pyrophosphatase (Q87SW1; by sequence model)
- Vibrio vulnificus (strain CMCP6): ppa, Inorganic pyrophosphatase (Q8DE89; by sequence model)
- Vibrio vulnificus (strain YJ016): ppa, Inorganic pyrophosphatase (Q7MPD2; by sequence model)
- Wigglesworthia glossinidia brevipalpis: ppa, Inorganic pyrophosphatase (Q8D274; by sequence model)
- Xanthomonas campestris pv. campestris (strain ATCC 33913 / DSM 3586 / NCPPB 528 / LMG 568 / P 25): ppa, Inorganic pyrophosphatase (Q8P5M4; by sequence model)
- Xanthomonas citri pv. citri (strain 306): ppa, Inorganic pyrophosphatase (Q8PH18; by sequence model)
- Xenopus laevis (African clawed frog): lhpp, Phospholysine phosphohistidine inorganic pyrophosphate phosphatase (Q3B8E3)
- Xylella fastidiosa (strain 9a5c): ppa, Inorganic pyrophosphatase (P65750; by sequence model)
- Xylella fastidiosa (strain Temecula1 / ATCC 700964): ppa, Inorganic pyrophosphatase (P65751; by sequence model)
- Yarrowia lipolytica (strain CLIB 122 / E 150) (Yeast) (Candida lipolytica): IPP1, Inorganic pyrophosphatase (Q6C1T4)
- Yersinia pestis: ppa, Inorganic pyrophosphatase (Q8ZB98; by sequence model)
- Zea mays (Maize): IPP, Soluble inorganic pyrophosphatase (O48556)
- Zygosaccharomyces bailii: IPP1, Inorganic pyrophosphatase (Q9C0T9)

Literature: PMID:17635582, PMID:26546423, PMID:28986979, PMID:10898947, PMID:26296329, PMID:21122813, PMID:38428647, PMID:22348476, PMID:16313235, PMID:39178581
